Speculative model depicting mono-ubiquitination-dependent and independent functions of the FA-BRCA pathway in DNA replication-associated repair processes
Functional Interaction between the Fanconi Anemia D2 Protein and Proliferating Cell Nuclear Antigen (PCNA) via a Conserved Putative PCNA Interaction Motif. Niall G. Howlett, et al. J Biol Chem. 2009 Oct 16;284(42):28935-28942. PMC2781439, F7

A speculative model depicting mono-ubiquitination-dependent and independent functions of the FA-BRCA pathway in DNA replication-associated repair processes. In response to DNA damage encountered by the DNA replisome, the FA core complex (a) promotes the formation of REV1 nuclear foci in a rapid error-prone TLS pathway () and (b) promotes the mono-ubiquitination of FANCD2 and FANCI, which, together with mono-ubiquitinated PCNA (), may promote a post-replicative, HR-dependent DSG repair mechanism.

Possible Homo sapiens genes, matched automatically to the figure's text: FANCD2, PCNA, ATR, ID2, UBE2T, USP1, RAD18, REV1
